Reaction: 3-Vinylbacteriochlorophyllide d + S-Adenosyl-L-methionine + H2O <=> Bacteriochlorophyllide d + S-Adenosyl-L-homocysteine
KEGG reaction R09062

Equation
3-Vinylbacteriochlorophyllide d + S-Adenosyl-L-methionine + H2O <=> Bacteriochlorophyllide d + S-Adenosyl-L-homocysteine

Pathways
Porphyrin and chlorophyll metabolism

Orthologs
3-vinyl bacteriochlorophyllide hydratase (bchF, K11336)
bacteriochlorophyllide d C-8(2)-methyltransferase (bchQ, K13601)
bacteriochlorophyllide d C-12(1)-methyltransferase (bchR, K13602)
3-vinyl bacteriochlorophyllide hydratase (bchV, K13603)

Comment
multi-step reaction
methyltransferase
hydratase
Reactant pair
C00019_C00021 main
C18157_C18160 main
